# SLAMF6
Organism: Homo sapiens
Identifier: Q96DU3
Protein name: SLAM family member 6

Regulation collected from pathway and interaction resources:
1. SLAMF6 (SLAM family member 6) acts on SLAMF6 [Cellinker, HINT, HPRD, ICELLNET, connectomeDB2020; PMID 32589946, 17045824, 12621057, 15879084, 15153464, 31315913]
2. ZAP70 (Tyrosine-protein kinase ZAP-70) acts on SLAMF6 [HPRD, PhosphoPoint; PMID 8756661]
3. FOXP3 (Forkhead box protein P3) regulates transcription of SLAMF6 [HTRIdb; PMID 20554955]
4. STAT6 (Signal transducer and activator of transcription 6) regulates transcription of SLAMF6 [PAZAR; PMID 21828071]
5. Binding partners, no direction known: SH2D1A [HINT, HPRD, InnateDB, IntAct; PMID 11489943, 16920955, 19150402, 22912825, 23346089, 24688028]; SH2D1B [HINT, IntAct; PMID 16920955, 23346089]

Intercellular roles and location: adhesion, cell adhesion, cell surface, cell surface ligand, extracellular, intracellular, ligand, plasma membrane, plasma membrane transmembrane, receptor, transmembrane, transmembrane predicted
NetPath pathways: T Cell Receptor (TCR)